RSRC1: innate immunity interactions
Curated in InnateDB. Organism: Homo sapiens.

- BMI1 physically associates with RSRC1 (physical association). coimmunoprecipitation, epithelial cell, prostate gland, PMID 24457600